Organism: Chloroherpeton thalassium (strain ATCC 35110 / GB-78)

Member: 3-deoxy-manno-octulosonate cytidylyltransferase, gene kdsB (Ctha_1850), UniProt B3QTV9, EC 2.7.7.38
  3-deoxy-alpha-D-manno-oct-2-ulosonate + CTP = CMP-3-deoxy-beta-D-manno-octulosonate + diphosphate [RHEA:23448]
  Location: Cytoplasm
  Function: Activates KDO (a required 8-carbon sugar) for incorporation into bacterial lipopolysaccharide in Gram-negative bacteria.
  Evidence for the pathway: by sequence model

Pathway: lipopolysaccharide biosynthesis (bacterial outer membrane biogenesis) in Chloroherpeton thalassium (strain ATCC 35110 / GB-78).
